MNXR197225: reaction in the MetaNetX namespace

Reaction: 2-hydroxycyclohepta-1,4,6-triene-1-carboxylate + H(+) + CoA = 2-hydroxycyclohepta-1,4,6-triene-1-carboxyl-CoA + H2O
Mass and charge balanced.
Compounds:
- 2-hydroxycyclohepta-1,4,6-triene-1-carboxylate (MNXM1368253; seedM:cpd31397), C8H7O3, charge -1, SMILES O=C([O-])C1C=CC=CCC1=O
- H(+) (MNXM1; mnx:PROTON), H, charge 1, SMILES [H+]
- CoA (MNXM727276; chebi:57287), C21H32N7O16P3S, charge -4, SMILES CC(C)(COP(=O)([O-])OP(=O)([O-])OC[C@H]1O[C@@H](N2C=NC3=C2N=CN=C3N)[C@H](O)[C@@H]1OP(=O)([O-])[O-])[C@@H](O)C(=O)NCCC(=O)NCCS
- 2-hydroxycyclohepta-1,4,6-triene-1-carboxyl-CoA (MNXM148626; metacycM:CPD0-2558), C29H38N7O18P3S, charge -4, SMILES CC(C)(COP(=O)([O-])OP(=O)([O-])OC[C@H]1O[C@@H](N2C=NC3=C2N=CN=C3N)[C@H](O)[C@@H]1OP(=O)([O-])[O-])[C@@H](O)C(=O)NCCC(=O)NCCSC(=O)C1=C(O)CC=CC=C1
- H2O (WATER; mnx:WATER), H2O, charge 0, SMILES [H]O[H]

The same reaction in each source database:
- ModelSEED rxn45018: H2O + 2-hydroxycyclohepta-1,4,6-triene-1-carboxyl-CoA = CoA + H+ + 2-hydroxycyclohepta-1,4,6-triene-1-carboxylate
